Putative general secretion pathway protein A (gspA, b3323, UniProt P45756)

Organism: Escherichia coli K-12 MG1655
General function: transport
Specific function: May play a regulatory role under conditions of derepressed gsp gene expression.

Gene Ontology
Function: ATP binding; integral component of membrane; plasma membrane; transport